Inhibition of HSF1 suppresses the growth of hepatocarcinoma cell lines in vitro and AKT-driven hepatocarcinogenesis in mice
Inhibition of HSF1 suppresses the growth of hepatocarcinoma cell lines in vitro and AKT-driven hepatocarcinogenesis in mice. Antonio Cigliano, et al. Oncotarget. 2017 Aug 15;8(33):54149-54159. PMC5589569, F7

(A) Following a variety of stimuli that remain to be better delineated (stressors? Signaling pathways?), HSF1 is induced in liver cancer cells, where it sustains the activation of the PI3K/AKT/mTOR cascade. This leads to metabolic reprogramming of liver cancer cells, due to the induction of de novo lipogenesis and glycolysis, which support their unconstrained proliferation and survival. (B) Inactivation of HSF1 by overexpression of a dominant negative form (HSF1dn) or specific inhibitors results in the suppression of the PI3K/AKT/mTOR pathway, thus inhibiting aberrant lipogenesis and glycolysis with consequent apoptosis and growth restraint of liver cancer cells.

Possible Homo sapiens genes, matched automatically to the figure's text: MTOR, HSF1, AKT2, PIK3R5, AKT1, PIK3R6, PIK3R3, PIK3R4, PIK3CA, PIK3CB, PIK3CD, AKT3, PIK3CG
